RXRalpha-NCOA2 activated retinoic acid receptor complex
Organism: Homo sapiens
Complex Portal accession: CPX-513
Also called: RXRA-TIF2 complex; RXRA-SRC2 complex; NR2B1-SRC2 complex; NR2B1-GRIP1 complex; NR2B1-NCOA2 complex; NR2B1-TIF2 complex; RXRA-GRIP1 complex; RXRA-NCOA2 activated retinoic acid receptor complex
Assembly: Heterotetramer

Member of the nuclear receptor (NR) family of ligand-regulated transcription factor complexes controlling the expression of numerous genes with a role in cellular differentiation, proliferation and apoptosis. The 9-cis retinoic acid receptor (retinoid X receptor, RXRA) is an important member of the nuclear receptor family because it forms heterodimers with many other receptors, including the all-trans retinoic acid receptors (RARs). Like other NRs, RXRA contains DNA-binding and ligand-binding domain (DBD, LBD). In the absence of agonist, the complex recruits the corepressor proteins NCoR or SMRT and associated factors such as histone deacetylases or DNA-methyl transferases that may lead to an inactive condensed chromatin structure, preventing transcription. Upon ligand binding, RXRs undergo a conformational change that results in the release of corepressors and transcriptional coactivators, such as NCOA2, are recruited to the LBD which activates transcription.

Properties: Coactivator NCOA2 contains an LXXLL motif (where X is any amino acid) which forms strong ligand-dependent interactions with members of the retinoic acid receptor superfamily of proteins. Unusually for class II nuclear receptors, RXRA also forms transcriptionally active homodimers (CPX-664) although their physiological significance is not clear.

Gene Ontology: transcription regulator complex (GO:0005667); positive regulation of transcription from RNA polymerase II promoter (GO:0045944); RNA polymerase II regulatory region sequence-specific DNA binding (GO:0000977); retinoic acid binding (GO:0001972); retinoic acid-responsive element binding (GO:0044323); nuclear receptor activity (GO:0004879)

Components:
RXRA (Retinoic acid receptor RXR-alpha, UniProt P19793), 2 copies
NCOA2 (Nuclear receptor coactivator 2, UniProt Q15596), 2 copies

Ligands: 9-cis-retinoic acid (CHEBI:50648)
PDB structures: 1mv9, 2p1u, 2p1v, 1mvc, 1mzn, 2p1t, 4pp3, 4zsh, 5ec9, 3ozj, 4k6i, 2zxz, 2zy0, 3pcu, 4k4j, 7b88, 6lb6, 6lb5, 6sti, 7a77, 3r5m, 7bk4, 5lyq, 3e94, 7nke, 6sjm, 5mk4, 6lb4, 7b9o, 3fug, 3kwy, 3oap, 4m8e, 4m8h, 4oc7, 4poh, 4poj, 4pp5, 4rme, 4rfw, 4rmc, 4rmd, 4zo1
Evidence: physical interaction evidence used in manual assertion (ECO:0000353); intact:EBI-15666752
References: PMID 20063036, PMID 24187139, PMID 26289479, PMID 11981034, PMID 17947383, PMID 21049972, PMID 26820900